Target: IGSF10
Organism: Homo sapiens
Identifier: Q6WRI0
Protein name: Immunoglobulin superfamily member 10

Regulation collected from pathway and interaction resources:
1. AR (Androgen receptor) regulates transcription of IGSF10 [HTRIdb; PMID 20610535]

Intercellular roles and location: ecm, intracellular, ligand, secreted